# yybP-ykoY regulon

Organism: Streptococcus uberis 0140J
Source: RegPrecise 3
Regulator type: RNA regulatory element
Size: 1 genes in 1 operons
Method: comparative genomics reconstruction; positions are relative to the first gene's start codon

Regulated operons:
- atcL. Element: TAACTATATCAAGGG... at -155 (score 66.9). Genes: atcL (SUB0614): Calcium-transporting ATPase (EC 3.6.3.8).

Regulator family: RF00080
Regulog: yybP-ykoY - Streptococcaceae
